Organism: Homo sapiens

Regulation collected from pathway and interaction resources:
- Signalling regulators without a cited paper, each inhibits [this gene product]: NR5A1 [Wang]
- NR5A1 (Steroidogenic factor 1) represses transcription of [this gene product] [ARACNe-GTEx, ExTRI, SIGNOR, TRRUST, DoRothEA confidence A; PMID 14645496, 15666827, 21169726, 21467194, 8247022]
- NR4A2 (Nuclear receptor subfamily 4 group A member 2) induces transcription of [this gene product] [ExTRI, GEREDB, KEGG, TFactS; PMID 14645496, 15666793, 20097716, 24333837]
- CREB1 (Cyclic AMP-responsive element-binding protein 1) induces transcription of [this gene product] [ExTRI, KEGG, KEGG-MEDICUS, NTNU.Curated, RegNetwork, TRED, TRRUST, DoRothEA confidence A; PMID 11196473, 20097716, 21249615]
- NR4A1 (Nuclear receptor subfamily 4immunitygroup A member 1) induces transcription of [this gene product] [ExTRI, KEGG; PMID 14645496, 20097716]
- APEX1 (DNA repair nuclease/redox regulator APEX1) represses transcription of [this gene product] [ExTRI, SIGNOR, TRRUST; PMID 22652909]
- ATF1 (Cyclic AMP-dependent transcription factor ATF-1) induces transcription of [this gene product] [JASPAR, RegNetwork, TRED, TRRUST, DoRothEA confidence A; PMID 11196473]
- ATF2 (Cyclic AMP-dependent transcription factor ATF-2) induces transcription of [this gene product] [KEGG, KEGG-MEDICUS, RegNetwork, TRED, TRRUST, DoRothEA confidence A; PMID 11196473]
- REST (RE1-silencing transcription factor) represses transcription of [this gene product] [ExTRI, GEREDB, NTNU.Curated, ReMap, DoRothEA confidence D; PMID 19342457]
- Transcription factors without a cited paper, each induces transcription of [this gene product]: ATF4, ATF6B, CREB3L1, CREB3L2, CREB3L4, CREB5 [KEGG-MEDICUS]; CREB3 [KEGG, KEGG-MEDICUS]; CREB3L3 [ARACNe-GTEx, KEGG, KEGG-MEDICUS, DoRothEA confidence D]
- hsa-miR-24-3p targets the mRNA of [this gene product] [miRTarBase; PMID 23836801]
- Binding partners, no direction known: ALG3 [KEGG]; TAS1R3 [KEGG]

Intercellular roles and location: intracellular, receptor

Target: CYP11B2
Identifier: P19099
Protein name: Cytochrome P450 11B2, mitochondrial